TRAIL-activated proapoptotic and antiapoptotic pathways
TRAIL-activated stress kinases suppress apoptosis through transcriptional upregulation of MCL-1. JK Son, et al. Cell Death Differ. ;17(8):1288-1301. PMC3638721, F7

Model of TRAIL-activated proapoptotic and antiapoptotic pathways. TRAIL stimulates its receptors, TRAIL-R1 and/or TRAIL-R2, resulting in recruitment of the adapter protein FADD and activation of procaspase-8 within the DISC. Caspase-8 subsequently processes procaspase-3, but active caspase-3 is rapidly inhibited by IAPs, including XIAP. Caspase-8 also cleaves and activates BID, and tBID would normally induce BAK-dependent MOMP and release the IAP antagonist Smac/DIABLO. However, TRAIL receptor stimulation simultaneously activates an antiapoptotic TAK1→MKK3/MKK6→p38 MAPK signaling pathway that transcriptionally upregulates MCL-1, which in turn sequesters/neutralizes tBID. Disruption of this signaling pathway at any step sensitizes cells to TRAIL, but remarkably, even after mitochondrial injury, mitochondrial-generated ROS activate a secondary JNK pathway that similarly leads to transcriptional upregulation of MCL-1 and partial protection from cell death. As shown in the inset, ROS are most likely produced as a result of inefficient electron transfer, after the release of cytochrome c, or perhaps in response to caspase-dependent cleavage of complex I proteins including NDUFS1

Automatic matches of the figure's words to Homo sapiens gene names (unchecked): FADD, CASP3, BID
